Schematic diagram of Suc pathway in N2-fixing Anabaena filament cells
Carbon Cycling in Anabaena sp. PCC 7120. Sucrose Synthesis in the Heterocysts and Possible Role in Nitrogen Fixation. Andrea C. Cumino, et al. Plant Physiol. 2007 Mar;143(3):1385-1397. PMC1820908, F8

Schematic diagram of Suc pathway in N2-fixing Anabaena filament cells. Suc enzyme localization in Anabaena sp. PCC 7120 illuminated filaments based on this study and . Photosynthetic C fixation through the Calvin cycle (CC) occurs in the vegetative cells and could lead to Suc and glycogen biosynthesis. Heterocysts act as an important sink for carbohydrates from vegetative cells and as a source of fixed N (). In heterocysts, which could also synthesize glycogen and Suc, the reductants for N2 and O2 reduction are generated by the activity of the oxidative pentose-P cycle (OPPC), the NADPH heterocyst-specific ferrodoxin, and respiratory electron transport (RET), as well as the ATP synthesis by cyclic phosphorylation (PSI). Suc enzymes are indicated as (1) SuS; (2) A/N-Inv; (3A) SPS-A; (3B) SPS-B; and (4) SPP. αKG, α-Ketoglutarate.
